Type: protein
Organism: Homo sapiens

Curated causal relations that act on it:
lysophosphatidic acid (small molecule) up-regulates the activity of [this protein] by chemical activation.
  Evidence (PMID 31160049; Homo sapiens, HEK-293A cell; Ligand-GPCR dataset): Here we systematically quantified ligand-induced interactions between 148 GPCRs and all 11 unique G alpha subunit C-termini. For each receptor, we probed chimeric G alpha subunit activation via a transforming growth factor-alpha (TGF alpha) shedding response in HEK293 cells lacking endogenous Gq/11- and G12/13- signaling.   We defined positive coupling if any member of the subfamily scored LogRAi ≥ -1 and negative coupling if all of the members scored LogRAi < -1 (Figure 3A-B). ROC analysis gives AUC = 0.78 (Figure S4A) when considering high-confidence known coupling data and suggested a threshold of LogRAi ≥ -1.0 for defining true couplings.   The score associated to this interaction has a LogRAi ≥ -1.0.

Regulated entity: LPAR5
Identifier: Q9H1C0
Protein name: Lysophosphatidic acid receptor 5